Regulated entity: DBH
Type: protein
Organism: Homo sapiens
Identifier: P09172
Protein name: Dopamine beta-hydroxylase

Curated causal relations that act on it:
1. nepicastat (chemical) down-regulates DBH by chemical inhibition.
  Evidence (Other; Homo sapiens; Selleck)